microRNA: hsa-miR-1908-5p
Species: Homo sapiens
Database: miRTarBase
Content: experimentally tested microRNA to target interactions; genes are those of the organism named

Repressed targets with strong evidence (5):
- DNAJA4 (DnaJ heat shock protein family (Hsp40) member A4): ELISA, Luciferase reporter assay, Microarray; PMID 23142051
- APOE (apolipoprotein E): ELISA, Luciferase reporter assay, Microarray; PMID 23142051
- SKI (SKI proto-oncogene): Luciferase reporter assay, qRT-PCR, Western blot; PMID 27256397
- EXO1 (exonuclease 1): Luciferase reporter assay, Microarray, qRT-PCR, Western blotting (site GCCUCAUUCCCAAACGGGAC); PMID 32454462
- NKIRAS2 (NFKB inhibitor interacting Ras like 2): Immunoprecipitaion, Luciferase reporter assay, qRT-PCR, Western blot (site CAGCCAGGGAGCUCCCCGCCA , CGCUCAGUGCCCAGCCCGCCA ); PMID 28039456

Weak evidence from CLASH, PMID 23622248 (3):
- COQ4 (coenzyme Q4)
- MT-ATP6 (mitochondrially encoded ATP synthase 6)
- MT-CO2 (mitochondrially encoded cytochrome c oxidase II)

Weak evidence from HITS-CLIP, PMID 19536157 (12):
C3orf36, CYTH2, GMDS, HRNR, PIAS4, PRX, PTGR2, THBS2, UNC13A, VASP, VPS18, VPS8

Weak evidence from HITS-CLIP, PMID 23313552 (3):
NKRF, ZNF154, PRSS22

Weak evidence from HITS-CLIP, PMID 23824327 (9):
- KLLN (killin, p53 regulated DNA replication inhibitor)
- ZNF451 (zinc finger protein 451)
- PTCHD1 (patched domain containing 1)
- ZNF556 (zinc finger protein 556)
- DHTKD1 (dehydrogenase E1 and transketolase domain containing 1)
- HEXA (hexosaminidase subunit alpha)
- RESF1 (retroelement silencing factor 1)
- CDH7 (cadherin 7)
- SLC1A2 (solute carrier family 1 member 2)

Weak evidence from PAR-CLIP, PMID 20371350 (8):
- AFG1L (AFG1 like ATPase)
- AP5Z1 (adaptor related protein complex 5 subunit zeta 1)
- FXN (frataxin)
- CTTN (cortactin)
- MARVELD1 (MARVEL domain containing 1)
- FSCN1 (fascin actin-bundling protein 1)
- ANKRD52 (ankyrin repeat domain 52)
- RGS5 (regulator of G protein signaling 5)

Weak evidence from PAR-CLIP, PMID 21572407 (1):
EVI5L

Weak evidence from PAR-CLIP, PMID 22012620 (2):
SIGLEC12, SPRING1

Weak evidence from PAR-CLIP, PMID 22100165 (2):
PSMG1 XPO6

Weak evidence from PAR-CLIP, PMID 22291592 (2):
PDE4C, NKX2-5

Weak evidence from PAR-CLIP, PMID 23446348 (3):
TRIM59, PDRG1, DDI2

Weak evidence from PAR-CLIP, PMID 23592263 (47):
- ARHGAP31 (Rho GTPase activating protein 31)
- ASB6 (ankyrin repeat and SOCS box containing 6)
- BARHL1 (BarH like homeobox 1)
- CALR (calreticulin)
- CLCN7 (Cl-/H+ antiporter 7)
- CTDNEP1 (CTD nuclear envelope phosphatase 1)
- DPF1 (double PHD fingers 1)
- FIBCD1 (fibrinogen C domain containing 1)
- FN3K (fructosamine 3 kinase)
- GNAI2 (G protein subunit alpha i2)
- GPR20 (G protein-coupled receptor 20)
- GRB2 (growth factor receptor bound protein 2)
- H2AX (H2A.X variant histone)
- HOXB8 (homeobox B8)
- INO80E (INO80 complex subunit E)
- JADE2 (jade family PHD finger 2)
- JUND (JunD proto-oncogene, AP-1 transcription factor subunit)
- KHSRP (KH-type splicing regulatory protein)
- LHFPL3 (LHFPL tetraspan subfamily member 3)
- MYADM (myeloid associated differentiation marker)
- NACC1 (nucleus accumbens associated 1)
- NEUROD2 (neuronal differentiation 2)
- NRGN (neurogranin)
- OTUB1 (OTU deubiquitinase, ubiquitin aldehyde binding 1)
- PACSIN1 (protein kinase C and casein kinase substrate in neurons 1)
- PCSK4 (proprotein convertase subtilisin/kexin type 4)
- PDZD4 (PDZ domain containing 4)
- POFUT2 (protein O-fucosyltransferase 2)
- POU3F1 (POU class 3 homeobox 1)
- RAB11B (RAB11B, member RAS oncogene family)
- RTN4R (reticulon 4 receptor)
- SACK1H (scaffolding CK1 anchoring protein H)
- SCAMP4 (secretory carrier membrane protein 4)
- SDF4 (stromal cell derived factor 4)
- SEMA3F (semaphorin 3F)
- SIPA1 (signal-induced proliferation-associated 1)
- SLC47A1 (solute carrier family 47 member 1)
- SPRY4 (sprouty RTK signaling antagonist 4)
- SRCIN1 (SRC kinase signaling inhibitor 1)
- STMN3 (stathmin 3)
- SYNGR1 (synaptogyrin 1)
- TACC3 (transforming acidic coiled-coil containing protein 3)
- THSD4 (thrombospondin type 1 domain containing 4)
- TOR4A (torsin family 4 member A)
- UNK (unk zinc finger)
- VAV3 (vav guanine nucleotide exchange factor 3)
- VGF (VGF nerve growth factor inducible)

Weak evidence from PAR-CLIP, PMID 24398324 (3):
PCGF3, SLC10A7, ZNF385A

Weak evidence from PAR-CLIP, PMID 26701625 (29):
- ABL1 (ABL proto-oncogene 1, non-receptor tyrosine kinase)
- AKT1S1 (AKT1 substrate 1)
- ARHGAP39 (Rho GTPase activating protein 39)
- ARHGDIA (Rho GDP dissociation inhibitor alpha)
- ARL8A (ARF like GTPase 8A)
- C10orf95 (chromosome 10 open reading frame 95)
- CDKN1A (cyclin dependent kinase inhibitor 1A)
- CENPO (centromere protein O)
- CSK (C-terminal Src kinase)
- DUSP14 (dual specificity phosphatase 14)
- GATAD2A (GATA zinc finger domain containing 2A)
- GIGYF1 (GRB10 interacting GYF protein 1)
- MAFK (MAF bZIP transcription factor K)
- MRPL44 (mitochondrial ribosomal protein L44)
- MTSS2 (MTSS I-BAR domain containing 2)
- NPW (neuropeptide W)
- PBX2 (PBX homeobox 2)
- PEX26 (peroxisomal biogenesis factor 26)
- RPL28 (ribosomal protein L28)
- SBF1 (SET binding factor 1)
- SBK1 (SH3 domain binding kinase 1)
- SFN (stratifin)
- SLC2A4RG (SLC2A4 regulator)
- SLC7A5 (solute carrier family 7 member 5)
- TOMM40 (translocase of outer mitochondrial membrane 40)
- WBP2 (WW domain binding protein 2)
- ZCCHC3 (zinc finger CCHC-type containing 3)
- ZNF516 (zinc finger protein 516)
- ZNF787 (zinc finger protein 787)

Weak evidence from PAR-CLIP, PMID 27292025 (7):
ATL2, IDE, MICAL2, MNT, PGAP1, POGLUT3, RHOB
